Reaction: estrone 3-sulfate sulfohydrolase
KEGG reaction R03980

Equation
Estrone 3-sulfate + H2O <=> Sulfate + Estrone

Compounds
H2O (C00001, H2O)
Sulfate (C00059, H2SO4)
Estrone (C00468, C18H22O2)
Estrone 3-sulfate (C02538, C18H22O5S)

Substrate-product pairs
Estrone / Estrone 3-sulfate (RC00128)

Pathways
Steroid hormone biosynthesis (map00140)

Enzymes
arylsulfatase (type I) (EC 3.1.6.1)

Cross-references
RHEA: 31058
